Curated chemical-gene interactions, Comparative Toxicogenomics Database
Organism: Mus musculus

Interactions in context:
- the compound binds to and results in decreased activity of HTR4 protein (PMID 12736770)
- the compound inhibits the reaction [Serotonin promotes the reaction [Dextran Sulfate results in increased expression of IL1B protein]] (PMID 30611738)
- the compound inhibits the reaction [Serotonin promotes the reaction [Dextran Sulfate results in increased expression of IL6 protein]] (PMID 30611738)
- the compound inhibits the reaction [Serotonin promotes the reaction [Dextran Sulfate results in increased activity of MPO protein]] (PMID 30611738)
- the compound inhibits the reaction [Serotonin promotes the reaction [Dextran Sulfate results in decreased expression of NAPEPLD protein]] (PMID 30611738)

Compound: GR 113808 (MeSH C082871)
